Cellobiose <=> G01630
KEGG reaction R06245

[Equation]
Cellobiose <=> G01630

[Enzymes]
* cellobiose epimerase (EC 5.1.3.11)

[Comment]
* Same as: R01445
